Reaction: Enzyme-Glutathione-Phosphate-Glutathionylspermidine complex (MNXM163372) + glutathione (MNXM490899) = Enzyme-Glutathione-Phosphate-Glutathionylspermidine-Glutathione complex (MNXM167688)
Not balanced or not checked.
Compounds:
- Enzyme-Glutathione-Phosphate-Glutathionylspermidine complex (MNXM163372; sabiorkM:29800)
- glutathione (MNXM490899; chebi:57925), C10H16N3O6S, charge -1, SMILES [NH3+][C@@H](CCC(=O)N[C@@H](CS)C(=O)NCC(=O)[O-])C(=O)[O-]
- Enzyme-Glutathione-Phosphate-Glutathionylspermidine-Glutathione complex (MNXM167688; sabiorkM:29803)

The same reaction in each source database:
- SABIO-RK: Reduced glutathione + Enzyme-Glutathione-Phosphate-Glutathionylspermidine complex = Enzyme-Glutathione-Phosphate-Glutathionylspermidine-Glutathione complex

Names: trypanothione synthase
EC numbers: 6.3.1.9 (trypanothione synthase)
Source identifiers: SABIO-RK 14046
MetaNetX MNXR132574
